IGHV7-81: pathway-derived functional interactions
Reactome functional interaction network. Organism: Homo sapiens.

- IGHV7-81 acts on [catalysis, same complex, shared input] VAV2, VAV3.
- IGHV7-81 acts on [catalysis] C2, C4A, C4B, GAB2, GRAP2, ITK, LAT, LAT2, LCP2, PRKCQ, RAC1, SHC1, TEC.
- IGHV7-81 acts on and is acted on by [activation, catalysis, same complex, shared input] C1QA, C1QB, C1QC.
- IGHV7-81 acts on and is acted on by [catalysis, same complex, shared input] BLNK, BTK, CD247, CD3G, CD79A, CD79B, FCGR1A, FCGR2A, FCGR3A, GRB2, IGHD, IGHG1, IGHG2, IGHG3, IGHG4, IGHM, IGHV1-2, IGKC, IGKV1-12, IGKV1-16, IGKV1-17, IGKV1-33, IGKV1-39, IGKV1-5, IGKV1D-12, IGKV1D-16, IGKV2-29, IGKV2-30, IGKV2D-28, IGKV2D-30, IGKV2D-40, IGKV3-11, IGKV3-15, IGKV3-20, IGKV3D-20, IGKV4-1, IGKV5-2, IGLC1, IGLC2, IGLC3, IGLC6, IGLC7, IGLV, IGLV1-40, IGLV1-44, IGLV1-47, IGLV1-51, IGLV2-11, IGLV2-14, IGLV2-23, IGLV2-8, IGLV3-1, IGLV3-19, IGLV3-21, IGLV3-25, IGLV3-27, IGLV6-57, IGLV7-43, NCK1, PLCG1, PLCG2, SH3KBP1, SOS1, V1-11, V1-13, V1-16, V1-20, V1-3, V1-5, V1-7, V1-9, V2-11, V2-15, V2-17, V2-19, V2-8, V3-2, V3-3, V3-4, V4-1, V4-2, V4-6, V5-1, V5-4, V5-6, VAV1.
- IGHV7-81 acts on and is acted on by [catalysis, shared input] IGHV, IGHV1-46, IGHV1-69, IGHV2-5, IGHV2-70, IGHV3-11, IGHV3-13, IGHV3-23, IGHV3-30, IGHV3-33, IGHV3-48, IGHV3-53, IGHV3-7, IGHV3-9, IGHV4-34, IGHV4-39, IGHV4-59.
- IGHV7-81 inhibits (-) and is acted on by [catalysis, inhibition, same complex] LYN.
- IGHV7-81 inhibits (-) and is acted on by [catalysis, inhibition] BLK, FYN.
- IGHV7-81 is acted on by [activation] CRP.
- IGHV7-81 is acted on by [catalysis, inhibition, same complex, shared input] SYK.
- IGHV7-81 is acted on by [catalysis] FGR, HCK, SRC, YES1.
- IGHV7-81 is functionally linked, without direction, to [same complex, same reaction, shared input] CD22, PTPN6.
- IGHV7-81 is functionally linked, without direction, to [same complex, shared input] CRK, DOCK1, ELMO1, ELMO2, FCAMR, FCER1A, FCER1G, FCGR2B, IGLL1, MS4A2, PIK3CA, PIK3CB, PIK3R1, PIK3R2, SERPING1, VPREB1, VPREB3.
- IGHV7-81 is functionally linked, without direction, to [same complex] AMBP, C1R, C1S, IGHA1, IGHA2, IGHE, JCHAIN.
- IGHV7-81 is functionally linked, without direction, to [shared input] ACTR2, ACTR3, ARPC1A, ARPC1B, ARPC2, ARPC3, ARPC4, ARPC5, MYH2, MYO1C.